# 1,1'-Dihydroxylycopene
KEGG compound C19894
Also called: 1,1'-Dihydroxy-1,1',2,2'-tetrahydrolycopene

Properties:
- Formula: C40H60O2
- Exact mass: 572.4593
- Mol weight: 572.90

Reactions:
- 1,1'-Dihydroxylycopene <=> 1-Hydroxy-1,2-dihydrolycopene + H2O (R09790, EC 4.2.1.131)

Classification:
- Lipids > PR  Prenol lipids > PR01 Isoprenoids > PR0107 C40 isoprenoids (tetraterpenes)

Cross-references:
- PubChem: 135626360
- LIPIDMAPS: LMPR01070116
- KNApSAcK: C00022897
